Compound: Peptide 2-[3-carboxy-3-(methylammonio)propyl]-L-histidine
KEGG compound C04692
Also called: 2-[3-Carboxy-3-(methylammonio)propyl]-L-histidine; EF-2 2-[3-carboxy-3-(methylammonio)propyl]-L-histidine; Elongation factor 2 2-[3-carboxy-3-(methylammonio)propyl]-L-histidine; 2-[(3S)-3-Carboxy-3-(methylamino)propyl]-L-histidine-[translation elongation factor 2]

Properties:
* Formula: C12H17N5O4R2

Reactions:
* S-Adenosyl-L-methionine + Peptide 2-(3-carboxy-3-aminopropyl)-L-histidine <=> S-Adenosyl-L-homocysteine + Peptide 2-[3-carboxy-3-(methylammonio)propyl]-L-histidine (R04481, EC 2.1.1.98)
* S-Adenosyl-L-methionine + Peptide 2-[3-carboxy-3-(methylammonio)propyl]-L-histidine <=> S-Adenosyl-L-homocysteine + Peptide 2-[3-carboxy-3-(dimethylammonio)propyl]-L-histidine (R08468, EC 2.1.1.98)

Comment:
* Generic compound in reaction hierarchy
* Precursor of Diphthamide
* Modified histidine residue of elongation factor 2(EF-2)

Cross-references:
* PubChem: 7272
